A compound

[Properties]
- Formula: C5H7NO3
- Exact mass: 129.0426
- Mol weight: 129.11

[Reactions]
- this compound + H2O <=> 2,5-Dioxopentanoate + Ammonia (R02280, EC 3.5.4.22)
- cis-4-Hydroxy-D-proline + Oxygen <=> this compound + Hydrogen peroxide (R04221, EC 1.4.3.3)
- this compound + H2O <=> 2-Oxo-4-hydroxy-5-aminovalerate (R04446)
- this compound <=> Pyrrole-2-carboxylate + H2O (R04447)
- cis-4-Hydroxy-D-proline + Acceptor <=> this compound + Reduced acceptor (R11428, EC 1.5.99.-)

[Pathways]
- D-Amino acid metabolism (map00470)
- Metabolic pathways (map01100)

[Modules]
- Hydroxyproline degradation, trans-4-hydroxy-L-proline => 2-oxoglutarate (M00948)

This compound is 1-Pyrroline-4-hydroxy-2-carboxylate.
KEGG compound C04282

[Cross-references]
- PubChem: 6944
- NIKKAJI: J2.361.836B
